CLDN1: innate immunity interactions
Curated in InnateDB. Organism: Homo sapiens.

- EGR1 interacts with CLDN1 (physical association; CLDN1 dna). chromatin immunoprecipitation assay, prostate cancer cell line, PMID 19032775